Reaction: beta-D-glucose + phenol = Phenyl beta-D-glucopyranoside + H2O
Mass and charge balanced.

The same reaction in each source database:
- SABIO-RK: H2O + Phenyl beta-D-glucoside = beta-D-Glucose + Phenol

Names: beta-glucosidase
EC numbers: 3.2.1.21 (beta-glucosidase)
Source identifiers: SABIO-RK 12770
MetaNetX MNXR131500
